Transaldolase

Organism: Saccharomyces cerevisiae S288C

Reactions catalysed
D-Glyceraldehyde 3-phosphate + D-Sedoheptulose 7-phosphate => D-Erythrose 4-phosphate + β-D-fructofuranose 6-phosphate

Subunits
Transaldolase NQM1 (NQM1, UniProt P53228), EC 2.2.1.2. Transaldolase is important for the balance of metabolites in the pentose-phosphate pathway.
Transaldolase TAL1 (TAL1, UniProt P15019), EC 2.2.1.2. Transaldolase is important for the balance of metabolites in the pentose-phosphate pathway.